Type: protein
Organism: Homo sapiens

Curated causal relations that act on it:
1. [this protein] ([this protein]) down-regulates the activity of [this protein] by phosphorylation at Ser318 (VRRRWKLsFSIVSLC).
  Evidence (PMID 11230133; Homo sapiens, HEK-293 cell, breast cancer cell line): Autophosphorylation restrains the apoptotic activity of DRP-1 kinase by controlling dimerization and calmodulin binding.   It comprises a single autophosphorylation event mapped to Ser308 within the CaM regulatory domain.

Regulated entity: DAPK2
Identifier: Q9UIK4
Protein name: Death-associated protein kinase 2